Pathway figure: Regulation of EMT by KLF4 in Gastrointestinal Cancer
Paper: Regulation of EMT by KLF4 in Gastrointestinal Cancer. Jiujie Cui, et al. Curr Cancer Drug Targets. ;13(9):986-995. PMC4127075, F1
Possible Homo sapiens genes, matched automatically to the figure's text: CDX2, KLF4, IFITM3, BMI1, SPRR2A, CCND1, FOXM1, KRT4, CCNB1
Possible Mus musculus genes, matched automatically to the figure's text: ac, Cdx2, Klf4, Ifitm3, Bmi1, Ccnd1, Foxm1, Krt4, Ccnb1

Caption: The expression of KLF4 is inhibited by DNA methylation, microRNA and ubiquitin-proteasome pathway. In the case of DNA damage, p53 induces the expression of KLF4, and KLF4 can also be upregulated by HDAC inhibitors and CDX2. Overexpression of KLF4 leads to altered expression of a series of its downstream target genes which mediate the suppressor role of KLF4 in GI cancer tumorigenesis and proliferation, and the promoter role in cancer differentiation.
